Paradigms of cancer–immune cell interactions
Tumour microenvironment factors shaping the cancer metabolism landscape. Dimitrios Anastasiou. Br J Cancer. 2017 Jan 31;116(3):277-286. PMC5294476, Figure 3

Paradigms of cancer–immune cell interactions. (A) Tryptophan metabolism yields the intermediate kynurenine, which promotes glioblastoma development by activating the aryl hydrocarbon receptor, a transcription factor that controls the expression of pro-tumorigenic genes. A downstream product of further kynurenine catabolism is NAD, which, among others, is an essential co-factor for the DNA repair enzyme poly-ADP ribose polymerase (PARP). Suppression of NAD synthesis by oncogenic signalling in liver tumours leads to increased genomic instability, thereby promoting tumorigenesis. Th17 cell differentiation can be influenced by tryptophan metabolites and Th17-mediated inflammation has been implicated in liver cancer. Whether tryptophan metabolism in cancer cells influences tumour progression by modulating immune cells remains to be seen. (B) Metabolic competition for glucose between cancer cells and tumour-infiltrating T cells. In the proximity of highly glycolytic cancer cells, T cells fail to sustain cytoplasmic calcium levels necessary to activate the NFAT transcription factor, which mediates anti-tumour responses of T cells. The immunosuppressive molecule PD-L1 in cancer cells, may further promote glucose metabolism by signalling through the mechanistic target of rapamycin (mTOR) pathway, in addition to suppressing T cells via interaction with PD-1. ER, endoplasmic reticulum; NFAT, nuclear factor of activated T cells; PD-1, programmed cell death protein 1; PD-L1, PD ligand 1; PEP; phosphoenolpyruvate; SERCA, sarcoplasmic/endoplasmic reticulum calcium ATPase; TCR, T-cell receptor; TDO, tryptophan dioxygenase.
